MNXR111843: R08288

Reaction: Aldoifosfamide (MNXM4438) = 4-Hydroxyifosfamide (MNXM5541)
Mass and charge balanced.

The same reaction in each source database:
- KEGG R08288: 4-Hydroxyifosfamide <=> Aldoifosfamide
- ModelSEED rxn11816 (R08288): 4-Hydroxyifosfamide = Aldoifosfamide
